Brown adipose tissue uncoupling and thermogenesis
The brain and brown fat. Cristina Contreras, et al. Ann Med. 2015 Mar;47(2):150-168. PMC4438385, F1

Brown adipose tissue uncoupling and thermogenesis. In brown adipose tissue (BAT), sympathetic stimulation releases norepinephrine (NE) activating β3-adrenoreceptors (β3-AR) in brown adipocytes coupled to G-proteins, which activates adenylate cyclase (AC), turning AMP into cAMP that in turn activates protein kinase A (PKA). PKA induces lipolysis activating adipose triglyceride lipase (ATGL), hormone-sensitive lipase (HSL; the active isoform being pHSL), and monoacylglycerol lipase (MGL) which hydrolyzes triglycerides, diacylglycerol, and monoacylglycerol, respectively, releasing free fatty acids (FFAs). FFAs are then imported into the mitochondria through carnitine palmitoyltransferase 1a (CPT1a), where they are oxidized (via β-oxidation and further citric acid cycle), leading to the formation of NADH and FADH, which are then oxidized by the electron transport chain. This results in pumping protons out of the mitochondrial matrix and the creation of a proton-motive force that drives the protons back into the mitochondrial matrix through uncoupling protein 1 (UCP1). The energy stored in the proton-motive force is then released, starting mitochondrial heat production. Furthermore, PKA activation increases UCP1 expression via mitogen-activated protein kinase (MAPK) and extracellular signal-regulated kinases (ERK)1/2 pathway responsible for gene transcription, cell growth, cell differentiation and protein synthesis.

Text mining of the figure suggests these Homo sapiens genes: AR, TG, UCP1
